Left side:
- 1-hexadecanoyl-2-propionyl-sn-glycero-3-phosphocholine [1-palmitoyl-2-propionyl-sn-glycero-3-phosphocholine]: CHEBI:77831; formula C27H54NO8P, charge 0; SMILES CCCCCCCCCCCCCCCC(=O)OC[C@H](COP(=O)([O-])OCC[N+](C)(C)C)OC(=O)CC
- H2O [water]: CHEBI:15377; formula H2O, charge 0; SMILES O
Right side:
- propanoate [propionate]: CHEBI:17272; formula C3H5O2, charge -1; SMILES CCC(=O)[O-]
- 1-hexadecanoyl-sn-glycero-3-phosphocholine: CHEBI:72998; formula C24H50NO7P, charge 0; SMILES CCCCCCCCCCCCCCCC(=O)OC[C@@H](O)COP(=O)([O-])OCC[N+](C)(C)C
- H(+) [hydron]: CHEBI:15378; formula H, charge 1; SMILES [H+]
Reaction SMILES (left to right): CCCCCCCCCCCCCCCC(=O)OC[C@H](COP(=O)([O-])OCC[N+](C)(C)C)OC(=O)CC.[H]O[H]>>CCC(=O)[O-].CCCCCCCCCCCCCCCC(=O)OC[C@@H](O)COP(=O)([O-])OCC[N+](C)(C)C.[H+]
Status: approved, chemically balanced.

Enzymes curated in Swiss-Prot (5 proteins, 5 organisms):
- Homo sapiens (Human): PLA2G7, Platelet-activating factor acetylhydrolase (Q13093; physiological direction left-to-right; experimental; PMID:2040620)
- Bos taurus (Bovine): PLA2G7, Platelet-activating factor acetylhydrolase (Q28017; physiological direction left-to-right; by similarity)
- Canis lupus familiaris (Dog) (Canis familiaris): PLA2G7, Platelet-activating factor acetylhydrolase (Q28262; physiological direction left-to-right; by similarity)
- Cavia porcellus (Guinea pig): PLA2G7, Platelet-activating factor acetylhydrolase (P70683; physiological direction left-to-right; by similarity)
- Mus musculus (Mouse): Pla2g7, Platelet-activating factor acetylhydrolase (Q60963; physiological direction left-to-right; by similarity)

Literature: PMID:2040620

These participants make up RHEA:41191: 1-hexadecanoyl-2-propionyl-sn-glycero-3-phosphocholine + H2O = propanoate + 1-hexadecanoyl-sn-glycero-3-phosphocholine + H(+)
